NODAL (Homo sapiens): relations recorded in Comparative Toxicogenomics Database

NODAL is affected by CHIR 99021 [PMID 31711903]; Resveratrol [PMID 23557933]; all-trans-retinoic acid [PMID 31600526, 31711903]; atrazine [PMID 22378314]; benzo[a]pyrene [PMID 27901495]; bisphenol A [PMID 18007998, 29323181]; cisplatin [PMID 21224400]; crocidolite asbestos [PMID 28056339]; ethanol [PMID 23378141, 30319688]; methylmercury chloride [PMID 22555245, 23903816]; sodium arsenite [PMID 19615344]; valproic acid [PMID 25979313, 26072468].